Pathway: CTP biosynthesis via salvage pathway
Organism: Salmonella paratyphi A (strain AKU_12601)

Class: Pyrimidine metabolism

Sub-pathway: CTP from cytidine
Step 1 of 3: Uridine kinase, gene udk (SSPA0701), UniProt B5BF73, EC 2.7.1.48
  uridine + ATP = UMP + ADP + H(+) [RHEA:16825]
  cytidine + ATP = CMP + ADP + H(+) [RHEA:24674]
  Location: Cytoplasm
  Evidence for the pathway: by sequence model
